Curated chemical-gene interactions, Comparative Toxicogenomics Database
Organism: Mus musculus

Effects on cell and tissue processes:
- [bisphenol F affects heterocycle metabolic process] which results in increased abundance of the compound, in Liver (PMID 38685157)

Compound: N-Nitrosopyrrolidine (MeSH D009242)
